periplasmic trehalase (Periplasmic trehalase, treA, UniProt P13482)

Organism: Escherichia coli K-12
EC: 3.2.1.28

Function
Involved in catalytic activity. Provides the cells with the ability to utilize trehalose at high osmolarity by splitting it into glucose molecules that can subsequently be taken up by the phosphotransferase-mediated uptake system.

Reactions catalysed
α,α-trehalose + Water => β-D-Glucose + α-D-Glucose